Pathway figure: The B6 vitamers pyridoxal (PL), pyridoxine (PN), pyridoxamine (PM) and the respective phosphate esters pyridoxal-5′-phosphate (PLP), pyridoxine-5′-phosphate (PNP) and pyridoxamine-5′-phosphate (PMP)
Paper: Underground metabolism facilitates the evolution of novel pathways for vitamin B6 biosynthesis. Björn Richts, et al. Appl Microbiol Biotechnol. 2021;105(6):2297-2305. PMC7954711, F1
Possible Homo sapiens genes, matched automatically to the figure's text: PC, PNP, PDXK, PDX1

Caption: a The B6 vitamers pyridoxal (PL), pyridoxine (PN), pyridoxamine (PM) and the respective phosphate esters pyridoxal-5′-phosphate (PLP), pyridoxine-5′-phosphate (PNP) and pyridoxamine-5′-phosphate (PMP). b The deoxyxylulose 5-phosphate (DXP)-dependent and DXP-independent vitamin B6 biosynthetic routes and the salvage pathway for the interconversion of the B6 vitamers. Epd, erythrose 4-phosphate dehydrogenase; PdxB, 4-phosphoerythronate dehydrogenase; SerC, 3-phosphoserine aminotransferase; PdxA, 4-phosphohydroxy-l-threonine dehydrogenase; PdxJ, PNP synthase; Dxs, 1-deoxyxylulose 5-phosphate synthase; PdxH, PNP oxidase; PdxS (PLP synthase subunit) and PdxT (glutaminase subunit) form the PdxST PLP synthase complex; PdxK, PL kinase present in B. subtilis and E. coli; PdxY, PL kinase present in E. coli. PdxK from B. subtilis has PN, PL and PM kinase activity; PdxP, PNP and PLP phosphatase from S. meliloti; YbhA, PLP phosphatase from E. coli; PdxI, PL reductase from E. coli
